dibutyldichlorotin
Homo sapiens, Comparative Toxicogenomics Database, MeSH C020735

Dibutyldichlorotin results in increased expression of mRNA:
- CD84, DNAJB1, DNAJB4, ZBED8, HSPA1B, HSPA6, HSPH1, SLC7A11 (PMID 24356939)

Dibutyldichlorotin results in decreased activity of protein:
- CYP19A1 (PMID 11522339)
- SRD5A1 (PMID 12231121)
- SRD5A2 (PMID 17218080)
- TGFB1 (PMID 31652400)

Dibutyldichlorotin results in increased activity of protein:
- HSD17B1 (PMID 16513093)
- HSF1 (PMID 34170685)

Dibutyldichlorotin results in increased secretion of protein:
- IL1B, IL6 (PMID 39914831)

Interactions in context:
- [dibutyldichlorotin results in increased abundance of di-n-butyltin] affects the reaction [C8G protein binds to triphenyltin] (PMID 38614317)

Effects on cell and tissue processes:
- dibutyldichlorotin affects ATP biosynthetic process, in HCT116 Cells (PMID 35435491)
- dibutyldichlorotin metabolite affects ATP biosynthetic process, in HCT116 Cells (PMID 35435491)
- dibutyldichlorotin results in decreased cellular metabolic process, in Embryo, Mammalian, Neural Stem Cells, Cells, Cultured (PMID 31652400)
